Ifngr1+Ifngr2
Organism: Mus musculus

Ligands in cell-cell communication lists:
- Ifng (Interferon gamma): listed by CellChatDB v2, LIANA mouse consensus; IFN-II signalling; secreted signaling; KEGG: mmu04060